Opposing effects of PPAR gamma and canonical WNT/beta-catenin signaling in gliomas
Thermodynamics in Gliomas: Interactions between the Canonical WNT/Beta-Catenin Pathway and PPAR Gamma. Alexandre Vallée, et al. Front Physiol. 2017;8:352. PMC5451860, F2

Opposing effects of PPAR gamma and canonical WNT/beta-catenin signaling in gliomas. Circadian rhythms disorders are observed in Gliomas, with decreasing of Per and increasing of Bmal1 and Clock. Overexpression of Bmal1 induces activation of WNT pathway. Upregulation of canonical WNT and downregulation of PPAR gamma are observed in gliomas. PI3K/Akt pathway and PGE2 also activate beta-catenin. The activation of beta-catenin induces transcription of WNT targets genes such as PDK, MCT-1, c-Myc, and cyclin D. PDK inhibits the PDH complex in mitochondria, thus pyruvate cannot be fully converted into acetyl-CoA and enter the TCA cycle. c-Myc and cyclin D activates LDH-A which converts cytosolic pyruvate into lactate. MCT-1 favors lactate extrusion out of the cytosol which favors angiogenesis. This effect is called aerobic glycolysis. Activation of WNT/beta-catenin pathway induces aerobic glycolysis, and then results in cell proliferation, nucleotide synthesis, protein synthesis and angiogenesis in gliomas. PPAR gamma agonists induce activation of Bmal1 and the formation of heterodimers Clock/Bmal1, and then inhibit the WNT pathway. PPAR gamma agonists directly inhibit activation of beta-catenin and its nuclear translocation and then inhibit transcription of WNT targets genes. Using PPAR gamma agonists may interest to stop gliomas progression through inhibition of aerobic glycolysis via inactivation of canonical WNT/beta-catenin pathway.

Candidate Homo sapiens genes, from OCR of the figure and alias matching: CTNNB1, MYC, LDHA
Candidate Mus musculus genes, from OCR of the figure and alias matching: Ctnnb1, Myc, Ldha, It
